Organism: Homo sapiens
Source: DisGeNet, disease

Members (4):
1. ACHE, BCHE, PEPD, PON1

Category: Organothiophosphate Poisoning